Pathway figure: Strategies for targeting L-arginine-nitric oxide signaling pathways in PH treatment
Paper: Targeting L-arginine-nitric oxide-cGMP pathway in pulmonary arterial hypertension. Haiyang Tang, et al. Pulm Circ. 2017 Sep;7(3):569-571. PMC5841892, F1

Caption: Strategies for targeting L-arginine-nitric oxide signaling pathways in PH treatment. The increase of [Ca2+]cty in response to receptor-mediated agonists or increased shear stress results in activation of NOS in ECs. Activated NOS converts L-arginine in the presence of oxygen to NO and L-citrulline. These processes also require BH4. NO released from ECs diffuses into PASMCs and binds to its intracellular receptor sGC, which produces cGMP from GTP. The increase in intracellular cGMP concentration results in activation of PKG. Activation of PKG leads to the decrease of [Ca2+]cty and relaxation of smooth muscle via several mechanisms. cGMP are also determined by activity of type PDE5. There are several therapeutic strategies for targeting NO signaling in PAH including increasing NO formation or direct inhalation of NO, stimulating sGC activation, and preventing the breakdown of cGMP. Compounds, such as L-arinine, S-(2-boronoethly)-l-cysteine, L-citrulline, statins, polyphenols, Nebivolol, and BH4 can increase substrates or NOS activation leading to increase of NO formation. NO inhalation can also enhance NO signaling. Therapeutics also takes advantage of enhancing NO downstream pathways including stimulators or activators of sGC such as Riociguat and PED5 inhibitors, such as Sildenafil and Tadalafil.
